P2RX7: pathway-derived functional interactions
Reactome functional interaction network. Organism: Homo sapiens.

P2RX7 is functionally linked, without direction, to [same complex, shared input] PANX1.